A KEGG ortholog group

Diseases:
  Velocardiofacial syndrome (H01004)

Functional classification:
  KEGG Orthology (KO) > Brite Hierarchies > Protein families: genetic information processing > Spliceosome
  Spliceosome > Complex C > Other components > Complex C specific factors

This ortholog is protein DGCR14.
KEGG ortholog K13118
Symbol: DGCR14

Genes in model organisms:
  Homo sapiens (human): ESS2
  Mus musculus (house mouse): Ess2
  Drosophila melanogaster (fruit fly): Es2
  Caenorhabditis elegans (nematode): ess-2
  Arabidopsis thaliana (thale cress): AT3G07790
  Rattus norvegicus (rat): Ess2
  Danio rerio (zebrafish): ess2
  Schizosaccharomyces pombe (fission yeast): bis1
  Oryza sativa japonica (Japanese rice): 4341119

References:
  Taricani L et al. The fission yeast ES2 homologue, Bis1, interacts with the Ish1 stress-responsive nuclear envelope protein. J Biol Chem 277:10562-72 (2002) doi:10.1074/jbc.M110686200
